Pathway: UDP-N-acetyl-alpha-D-glucosamine biosynthesis
Organism: Ralstonia pickettii (strain 12J)

Class: Nucleotide-sugar biosynthesis

Sub-pathway: N-acetyl-alpha-D-glucosamine 1-phosphate from alpha-D-glucosamine 6-phosphate (route II)
Step 2 of 2: Bifunctional protein GlmU, gene glmU (Rpic_0061), UniProt B2UD47, EC 2.7.7.23, 2.3.1.157
  alpha-D-glucosamine 1-phosphate + acetyl-CoA = N-acetyl-alpha-D-glucosamine 1-phosphate + CoA + H(+) [RHEA:13725]
  N-acetyl-alpha-D-glucosamine 1-phosphate + UTP + H(+) = UDP-N-acetyl-alpha-D-glucosamine + diphosphate [RHEA:13509]
  Cofactors: Mg(2+)
  Location: Cytoplasm
  Function: Catalyzes the last two sequential reactions in the de novo biosynthetic pathway for UDP-N-acetylglucosamine (UDP-GlcNAc). The C-terminal domain catalyzes the transfer of acetyl group from acetyl coenzyme A to glucosamine-1-phosphate (GlcN-1-P) to produce N-acetylglucosamine-1-phosphate (GlcNAc-1-P), which is converted into UDP-GlcNAc by the transfer of uridine 5-monophosphate (from uridine 5-triphosphate), a reaction catalyzed by the N-terminal domain.
  Evidence for the pathway: by sequence model

Sub-pathway: UDP-N-acetyl-alpha-D-glucosamine from N-acetyl-alpha-D-glucosamine 1-phosphate
Step 1 of 1: Bifunctional protein GlmU, gene glmU (Rpic_0061), UniProt B2UD47, EC 2.7.7.23, 2.3.1.157
  alpha-D-glucosamine 1-phosphate + acetyl-CoA = N-acetyl-alpha-D-glucosamine 1-phosphate + CoA + H(+) [RHEA:13725]
  N-acetyl-alpha-D-glucosamine 1-phosphate + UTP + H(+) = UDP-N-acetyl-alpha-D-glucosamine + diphosphate [RHEA:13509]
  Cofactors: Mg(2+)
  Location: Cytoplasm
  Evidence for the pathway: by sequence model
